O-GlcNAc modification plays a mediating role in atherosclerosis and vascular dysfunction
O-linked β-N-acetylglucosamine modification in diabetic foot ulcer pathogenesis. Bingxue Qi, et al. Burns Trauma. 2025;13(NA). PMC12459248, F3

O-GlcNAc modification plays a mediating role in atherosclerosis and vascular dysfunction. O-GlcNAc modification promotes the upregulation of TSP-1, TGF-β, PAI-1, and NF-κB genes associated with atherosclerosis in vascular smooth muscle cells and endothelial cells. An increase in O-GlcNAc modification of the transcription factor Sp1 reduces its degradation, thereby enhancing the transcription of the pro-atherogenic gene MCP-1. O-GlcNAc acetoxylation promotes the ubiquitin-proteasome degradation of A20, namely tumor necrosis factor alpha-induced protein 3 (TNFAIP3), accelerating atherosclerosis in diabetic mice. O-GlcNAc modification-mediated AKT O-GlcNAc modification and activation leads to downregulating eNOS and VEGF, reducing vasodilation and angiogenesis. It also increases the upregulation of Runx2, thereby leading to vascular calcification and promoting the occurrence and development of vascular dysfunction. OGT deficiency reduces atherosclerotic lesions in hyperglycemic smOGT knockout mice. OGA overexpression reversed coronary endothelial dysfunction. GLUT1 glucose transporter type 1, HBP hexosamine biosynthetic pathway, OGT O-GlcNAc transferase, OGA O-GlcNAcase, TSP-1 thrombospondin-1, TGF-β transforming growth factorbeta, PAI-1 plasminogen activator inhibitor-1, NF-κB nuclear factor kappa-light-chain-enhancer of activated B cells, Sp1 specificity protein 1, MCP-1 monocyte chemoattractant protein-1, A20 atheroprotective protein A20, AKT protein kinase B, FN1 fibronectin 1, eNOS endothelial nitric oxide synthase, VEGF vascular endothelial growth factor, Runx2 runt-related transcription factor 2

Possible Homo sapiens genes, matched automatically to the figure's text: OGT, OGA, SP1, FN1, RUNX2
